Possible Homo sapiens genes, matched automatically to the figure's text: EBP, PDX1, IRS1

Caption: ApoA-I regulates blood sugar. Apolipoprotein A-I (ApoA-I) exerts effects through multiple mechanisms: (i) In skeletal muscle, apoA-I enhances insulin sensitivity by activating the insulin receptor substrate 1 (IRS-1)/phosphatidylinositol 3-kinase (PI3K)/protein kinase B (AKT) signaling pathway, thereby promoting the translocation of glucose transporter type 4 (GLUT4) to the cell membrane. Additionally, AMP-activated protein kinase (AMPK) is implicated in these regulatory processes. (ii) In adipose tissue, apoA-I activates the IRS-1/PI3K/Akt pathway, facilitates GLUT4 translocation to the cell surface, and attenuates inflammation in resident macrophages. (iii) In pancreatic β-cells, apoA-I mitigates β-cell loss and maintains β-cell identity by upregulating pancreatic duodenal homeobox 1 (Pdx1) expression, inhibiting β-cell dedifferentiation into non-insulin-producing cells, and reducing endoplasmic reticulum and oxidative stress. (iv) In pancreatic α-cells, apoA-I suppresses excessive glucagon production by activating the IRS-PI3K/Akt/forkhead box O1 (FoxO1) pathway
Paper: High-Density Lipoprotein in Patients with Diabetic Kidney Disease: Friend or Foe?. Ke Liu, et al. Int J Mol Sci. 2025 Feb;26(4). PMC11855193, F2
Pathway figure: ApoA-I regulates blood sugar
